# Bearberry leaf (JP18)
KEGG drug D06684
Also called: Uva ursi (TN)

Properties:
* Source: Arctostaphylos uva-ursi
* Component: Arbutin, Methylarbutin, Hydroquinone, Gallic acid, Ellagic acid, Ursolic acid, Quercetin, Allantoin, Glucose, Fructose, Saccharose, 1-O,2-O,6-O-Trigalloyl-beta-D-glucose, Gallotannin, 1,2,3,6-Tetrakis-O-galloyl-beta-D-glucose

Efficacy:
* Disinfectant, Diuretic

Classification:
* Therapeutic category of drugs in Japan > 5  Crude drugs and Chinese medicine formulations > 51  Crude drugs > 510  Crude drugs > 5100  Crude drugs
* Classification of Japanese OTC drugs > Agents for  urogenital organs and anus > 31 Other drugs for  urogenital organs and anus
* Risk category of Japanese OTC drugs > Second-class OTC drugs > Crude drugs > Bearberry leaf
* Risk category of Japanese OTC drugs > Second-class OTC drugs > Crude drugs > Bearberry
* Risk category of Japanese OTC drugs > Third-class OTC drugs > Crude drugs > Bearberry leaf
* Risk category of Japanese OTC drugs > Third-class OTC drugs > Crude drugs > Bearberry
* Crude drugs > Dicot plants: asterids > Ericaceae (heath family)
* Drugs listed in the Japanese Pharmacopoeia > Crude drugs

Comment:
* Ericaceae (heath family) Bearberry leaf
* Major component: Arbutin
* Therapeutic category: 5100
* Product: D06684<JP>

Cross-references:
* PubChem: 47208335
